Butacetin (USAN)
KEGG drug D03181

Properties:
- Formula: C12H17NO2
- Exact mass: 207.1259
- Mol weight: 207.27

Efficacy:
- Analgesic, Antidepressant

Class:
- Anti-inflammatory
- DG01981  Anilide derivative, anti-inflammatory

Classification:
- Drug groups > Anti-inflammatory > DG01981  Anilide derivative, anti-inflammatory

Comment:
- Acetanilide derivative

Cross-references:
- CAS: 2109-73-1
- PubChem: 17397335
- LigandBox: D03181
- NIKKAJI: J7.326A
